pyrithione
Rattus norvegicus, Comparative Toxicogenomics Database, MeSH C008704

Interactions in context:
- AKT1 protein promotes the reaction [[Zinc co-treated with pyrithione] results in increased phosphorylation of and results in increased activity of GSK3B protein] (PMID 17098228)
- [Zinc co-treated with pyrithione] results in increased phosphorylation of and results in increased activity of AKT1 protein (PMID 17098228)
- [Zinc co-treated with pyrithione] results in increased cleavage of CTNNB1 protein (PMID 17098228)
- GSK3B protein promotes the reaction [[Zinc co-treated with pyrithione] results in increased phosphorylation of MAPT protein] (PMID 17098228)
- [Zinc co-treated with pyrithione] results in increased phosphorylation of and results in increased activity of GSK3B protein (PMID 17098228)
- [Zinc co-treated with pyrithione] results in increased phosphorylation of MAPT protein (PMID 17098228)
